# Cytosol;Mitochondria
Organism: Homo sapiens
Source: HPA subcellular, main location

Members (45):
ACO1, ADNP2, ANAPC13, ARID4B, CAPN10, CASP8, CCDC184, CKS1B, CKS2, COQ9, CTPS2, CTU2, DDX28, EFNA2, FAM110B, GLUL, GREB1, GSTP1, HK2, HSPB6, IDNK, IFIT3, ISCU, LRRC57, METTL27, MRPS16, MTERF4, NDUFA1, NDUFAF1, NIT1, OXSM, PDE1C, RASSF8, RDH13, SDHAF2, SLC25A20, SLC25A36, SRBD1, TAGLN, TBC1D15, TMIGD1, TPPP, TXNRD2, WDR70, ZBED2